CD 3254
Mus musculus, Comparative Toxicogenomics Database, MeSH C525130

Effects on cell and tissue processes:
- CD 3254 results in decreased stem cell differentiation, in Embryo, Mammalian, Cell Line, Embryoid Bodies (PMID 32205227)
